Organism: Shewanella putrefaciens (strain CN-32 / ATCC BAA-453)

Member: Cysteine desulfurase IscS, gene iscS (Sputcn32_2149), UniProt A4Y7D7, EC 2.8.1.7
  (sulfur carrier)-H + L-cysteine = (sulfur carrier)-SH + L-alanine [RHEA:43892]
  Cofactors: pyridoxal 5'-phosphate
  Location: Cytoplasm
  Function: Master enzyme that delivers sulfur to a number of partners involved in Fe-S cluster assembly, tRNA modification or cofactor biosynthesis. Catalyzes the removal of elemental sulfur atoms from cysteine to produce alanine. Functions as a sulfur delivery protein for Fe-S cluster synthesis onto IscU, an Fe-S scaffold assembly protein, as well as other S acceptor proteins.
  Evidence for the pathway: by sequence model

Pathway: iron-sulfur cluster biosynthesis (cofactor biosynthesis) in Shewanella putrefaciens (strain CN-32 / ATCC BAA-453).
